A KEGG ortholog group

Functional classification
KEGG Orthology (KO) > Brite Hierarchies > Protein families: signaling and cellular processes > Transporters
Transporters > Solute carrier family (SLC) > SLC30: Zinc efflux transporter

Name of this ortholog: solute carrier family 30 (zinc transporter), member 6
KEGG ortholog K14693
Symbol: SLC30A6, ZNT6

Genes in model organisms
Homo sapiens (human): SLC30A6
Mus musculus (house mouse): Slc30a6
Caenorhabditis elegans (nematode): toc-1
Rattus norvegicus (rat): Slc30a6
Danio rerio (zebrafish): slc30a6

Cross-references
GO: 0005385
TC: 2.A.4.4.4

References
Palmiter RD and Huang L. Efflux and compartmentalization of zinc by members of the SLC30 family of solute carriers. Pflugers Arch 447:744-51 (2004) doi:10.1007/s00424-003-1070-7
